D-myo-inositol (1,3,4)-trisphosphate biosynthesis

Organism: Arabidopsis thaliana
Source: AraCyc PMN 17

Reaction steps:
1. D-myo-inositol (1,4,5)-trisphosphate + ATP => H+ + D-myo-inositol (1,3,4,5)-tetrakisphosphate + ADP (EC 2.7.1.127; 2.7.1.127-RXN)
   no enzyme is linked to this step in the database
   follows step 2
2. D-myo-inositol (1,3,4,5)-tetrakisphosphate + H2O => D-myo-inositol (1,4,5)-trisphosphate + phosphate (EC 3.1.3.62; 3.1.3.62-RXN)
   no enzyme is linked to this step in the database
3. D-myo-inositol (1,3,4,5)-tetrakisphosphate + H2O => D-myo-inositol (1,3,4)-trisphosphate + phosphate (EC 3.1.3.56; RXN-8730)
   enzyme: phosphatidylinositol/ inositol polyphosphate 5-phosphatase, encoded by 5PTase14 (AT2G31830); evidence: PMID 15574849. Note: 5PTase14 has Mg2+-dependent inositol polyphosphate 5-phosphatase activity against a 1-phosphatidyl-1D-myo-inositol 4,5-bisphosphate with lower levels of activity against 1-phosphatidyl-1D-myo-inositol 3,4,5-trisphosphate and the soluble D-myo-inositol (1,4,5)-trisphosphate when its activity is tested in vitro following expression in yeast. In the same assays, it shows no activity against several other membrane-based phosphoinositides (a 1-phosphatidyl-1D-myo-inositol 3-phosphate, a 1-phosphatidyl-1D-myo-inositol 4-phosphate, a 1-phosphatidyl-1D-myo-inositol 5-phosphate, a 1-phosphatidyl-1D-myo-inositol 3,4-bisphosphate, or 1-phosphatidyl-1D-myo-inositol 3,5-bisphosphate), nor does it show any activity with the soluble tetraphosphate inositol D-myo-inositol (1,3,4,5)-tetrakisphosphate [PMID 15574849]. Interestingly, in addition to its type II 5PTase domain, this enzyme also has a WD40 domain which is typically associated with protein-protein interactions. 5PTase14 transcripts appear to be expressed at higher levels in seedlings and inflorescence apices than in other organs. In addition, 5PTase14 transcript expression levels appear to decrease slightly in response to a dark treatment [PMID 15574849].
   enzyme: D-myo-inositol (1,3,4,5)-tetrakisphosphate 5-phosphatase, encoded by IP5P1 (AT1G34120); evidence: PMID 11402208, 12805629. Note: When expressed transiently in Arabidopsis leaf tissue or ectopically in transgenic plants, IP5P1 allowed for the increased hydrolysis of D-myo-inositol (1,4,5)-trisphosphate and D-myo-inositol (1,3,4,5)-tetrakisphosphate substrates. The enzyme did not hydrolyze 1D-myo-inositol 1-monophosphate, D-myo-inositol (1,4)-bisphosphate, or D-myo-inositol (4,5)-bisphosphate substrates [PMID 11402208]. The geneis is up-regulated in response to abscisic acid, and is likely acting as a signal terminator of abscisic acid signaling [PMID 12805629].
   enzyme: Type I inositol polyphosphate 5-phosphatase 13, encoded by 5PTase13 (AT1G05630); evidence: PMID 21677096, 15574849, 18931139. Note: 5PTase13 has Mg2+-dependent inositol polyphosphate 5-phosphatase activity against D-myo-inositol (1,4,5)-trisphosphate when its activity is tested in vitro following expression in yeast. In the same assays, it shows no activity against the membrane-based phosphoinositides (a 1-phosphatidyl-1D-myo-inositol 3-phosphate, a 1-phosphatidyl-1D-myo-inositol 4-phosphate, a 1-phosphatidyl-1D-myo-inositol 5-phosphate, a 1-phosphatidyl-1D-myo-inositol 3,4-bisphosphate, 1-phosphatidyl-1D-myo-inositol 3,5-bisphosphate,, a 1-phosphatidyl-1D-myo-inositol 4,5-bisphosphate or 1-phosphatidyl-1D-myo-inositol 3,4,5-trisphosphate), nor does it show any activity with the soluble tetraphosphate inositol D-myo-inositol (1,3,4,5)-tetrakisphosphate [PMID 15574849]. Interestingly, in addition to its type II 5PTase domain, this enzyme also has a WD40 protein-protein interaction domain [PMID 15574849] and it has been shown to physically interact with protein kinase SnRK1 [PMID 18931139] thus giving it the potential to influence sugar signaling. 5PTase13 transcripts appear to be expressed at higher levels in seedlings, young stems, and shoot apices than in other organs. In addition, 5PTase13 transcript expression levels appear to increase in response to ABA and wounding stress [PMID 15574849]. A 5PTase13:GFP fusion protein localizes to the nucleus [PMID 18931139]. 5ptase13-1 mutants have aberrant cotyledon vein patterning [PMID 16299182].
   enzyme: inositol-polyphosphate 5-phosphatase, encoded by 5PTase12 (AT2G43900); evidence: PMID 15574849, 21677096. Note: 5PTase12 has Mg2+-dependent inositol polyphosphate 5-phosphatase activity against D-myo-inositol (1,4,5)-trisphosphate when its activity is tested in vitro following expression in yeast. In the same assays, it shows no activity against the membrane-based phosphoinositides (a 1-phosphatidyl-1D-myo-inositol 3-phosphate, a 1-phosphatidyl-1D-myo-inositol 4-phosphate, a 1-phosphatidyl-1D-myo-inositol 5-phosphate, a 1-phosphatidyl-1D-myo-inositol 3,4-bisphosphate, 1-phosphatidyl-1D-myo-inositol 3,5-bisphosphate,, a 1-phosphatidyl-1D-myo-inositol 4,5-bisphosphate or 1-phosphatidyl-1D-myo-inositol 3,4,5-trisphosphate), nor does it show any activity with the soluble tetraphosphate inositol D-myo-inositol (1,3,4,5)-tetrakisphosphate [PMID 15574849]. Interestingly, in addition to its type II 5PTase domain, this enzyme also has a WD40 domain that may be involved in protein-protein interactions [PMID 15574849]. 5PTase12 transcripts appear to be expressed equally throughout the plant, though the expression level is somewhat lower in mature leaves. 5PTase12 transcript expression levels do not appear to increase in response to stress [PMID 15574849]. 5ptase12 mutants are slightly less tolerant to salt based on seedling growth assays in the presence of 150 mM NaCl [PMID 21677096].
   enzyme: Type I inositol polyphosphate 5-phosphatase 2, encoded by AT4G18010
   follows step 1

Genes (8): 5PTase14, IP5PI, 5PTASE13, 5PTase12, IP5PII, AT1G71710, CVP2, 5PTASE11

Identifier: PWY-6364
Pathway class: Cyclitol Biosynthesis
Part of: superpathway of D-myo-inositol (1,4,5)-trisphosphate metabolism
References: PMID 3010126, 1659392

Summary:
D-myo-inositol (1,4,5)-trisphosphate is a secondary messenger molecule used in signal transduction and lipid signaling in eukaryotic cells. It mediates the biological response of a large number of hormones and neurotransmitters in target cells by regulating calcium release from intracellular stores. D-myo-inositol (1,4,5)-trisphosphate is synthesized by hydrolysis of phosphatidylinositol 4,5-bisphosphate (PIP2), a phospholipid that is located in the plasma membrane, by the action of phospholipase C, as described in D-myo-inositol (1,4,5)-trisphosphate biosynthesis. Once formed, the levels of D-myo-inositol (1,4,5)-trisphosphate are tightly regulated by two mechanisms. In the first mechanism the compound is dephosphorylated to D-myo-inositol (1,4)-bisphosphate [PMID 6285891, 6095097], initiating a pathway that recycles the inositol moiety to the plasma membrane as posphatidylinositols (see D-myo-inositol (1,4,5)-trisphosphate degradation). In the second mechanism, which is described here, D-myo-inositol (1,4,5)-trisphosphate is phosphorylated by inositol 1,4,5-trisphosphate 3-kinase to D-myo-inositol (1,3,4,5)-tetrakisphosphate. This compound has been suggested to have roles in controlling calcium homeostasis, transferring calcium between intracellular stores, and/or regulating calcium entry across the plasma membrane [PMID 1659392]. It may also play a role in regulating cross-talk between the calcium and other signaling pathways. A D-myo-inositol (1,3,4,5)-tetrakisphosphate-binding protein has been identified that can stimulate the GTPase activity of the ras and rap small GTP binding proteins [PMID 7637787, 9038348]. In fungi and in plants D-myo-inositol (1,3,4,5)-tetrakisphosphate is phosphorylated further to D-myo-inositol 1,3,4,5,6-pentakisphosphate and eventually 1D-myo-inositol 1,2,3,4,5,6-hexakisphosphate [PMID 2550825, 2548474], as described in 1D-myo-inositol hexakisphosphate biosynthesis I (from Ins(1,4,5)P3). However, in mammals D-myo-inositol (1,3,4,5)-tetrakisphosphate is cleaved to D-myo-inositol (1,3,4)-trisphosphate [PMID 3010126], and synthesis of 1D-myo-inositol 1,2,3,4,5,6-hexakisphosphate proceeds from there, as described in 1D-myo-inositol hexakisphosphate biosynthesis II (mammalian). D-myo-inositol (1,3,4)-trisphosphate also acts as a link between the degree and duration of receptor-dependent phospholipase C activation (expressed as levels of D-myo-inositol (1,4,5)-trisphosphate and thus D-myo-inositol (1,3,4)-trisphosphate) and the generation of other second messenger compounds such as D-myo-inositol (1,4,5,6)-tetrakisphosphate and D-myo-inositol (3,4,5,6)-tetrakisphosphate (see D-myo-inositol (1,4,5,6)-tetrakisphosphate biosynthesis and D-myo-inositol (3,4,5,6)-tetrakisphosphate biosynthesis).
